Hyperplasia, ovarian epithelium
Key event 1052, AOP-Wiki

Level of organisation: Tissue
Organ: epithelium of female gonad
Component: process hyperplasia (D006965), object epithelium of female gonad (UBERON:0004911), action increased
Upstream events: Increased, secrection of FSH from anterior pituitary; Increased, circulating estrogen levels
Downstream events: Promotion, ovarian adenomas

Part of:
- Antiestrogen activity leading to ovarian adenomas and granular cell tumors in the mouse (AOP 165, as key event)
- Hypothalamus estrogen receptors activity suppression leading to ovarian cancer via ovarian epithelial cell hyperplasia (AOP 440, as key event)